L-methionine biosynthesis via salvage pathway in Escherichia coli (strain ATCC 8739 / DSM 1576 / NBRC 3972 / NCIMB 8545 / WDCM 00012 / Crooks)

Class: Amino-acid biosynthesis

Sub-pathway: S-methyl-5-thio-alpha-D-ribose 1-phosphate from S-methyl-5'-thioadenosine (hydrolase route)
Step 1 of 2: 5'-methylthioadenosine/S-adenosylhomocysteine nucleosidase, gene mtnN (EcolC_3500), UniProt B1IQI1, EC 3.2.2.9
  S-adenosyl-L-homocysteine + H2O = S-(5-deoxy-D-ribos-5-yl)-L-homocysteine + adenine [RHEA:17805]
  S-methyl-5'-thioadenosine + H2O = 5-(methylsulfanyl)-D-ribose + adenine [RHEA:13617]
  5'-deoxyadenosine + H2O => 5-deoxy-D-ribose + adenine [RHEA:29859]
  Evidence for the pathway: by sequence model
